Pathway figure: Maintenance of red cell volume by the pump–leak model in sheep red cells
Paper: Across species: A comparative perspective on red cell homeostasis and its influence on our understanding of human physiology and disease. Kathleen M. Connolly, et al. Br J Haematol. 2026 Jan 04;208(2). PMC12916201, F1

Caption: Maintenance of red cell volume by the pump–leak model in sheep red cells. Figure 1 is taken from Tosteson & Hoffman's paper on ‘regulation of cell volume’.7 They used a set of theoretical equations to solve for [Na+], [K+] and [Cl−] in high K+‐containing (HK) and low K+‐containing (LK) sheep red cells to show how maintenance of red cell volume could be achieved by an ‘exchange pump in parallel with diffusive leaks’.7 They then empirically measured both the ‘pump’—as a strophanthidin‐sensitive flux—and the ‘leak’ fluxes with 42K+ and 24Na+. Both types of sheep conformed to their theoretical ‘pump–leak model’. However, pump fluxes are about fourfold higher in HK sheep red cells and the ratio of the pump/leak rate constants is about 10‐fold higher: Pump/leak ratios (β) are about 15 in HK sheep versus 1.5 in LK sheep, and Na+/K+ leaks (α) are 0.5 in HK sheep and 0.2 in LK sheep, balancing the osmotic effect of impermeable intracellular solutes (X−). With the prevailing plasma levels of Na+ and K+ of 140 and 5 mM in both sheep genotypes,11 these values result in intracellular cation values, respectively, of about 90 mM K+ and 10 mM Na+ in HK sheep red cells, and the reverse in LK sheep. Later, the stoichiometry of the pump was established as 3 Na+: 2 K+: 1 ATP (as shown). The ‘leaks’ have since been identified as specific transport pathways—that for K+ in LK sheep red cells is mainly manifested by the swelling‐activated KCl cotransporter (KCC).12, 13, 14 The main diagram shows cation balance for a red cell from an HK sheep in which the higher pumping capacity coupled with a modest leak results in high intracellular K+ and low intracellular Na+. A lower pumping capacity and relatively larger leak reverse the cation contents in red cells from LK sheep. The inset is a re‐drawing of Tosteon & Hoffman's original figure. In sheep, the HK/LK cation polymorphism appears to be determined by single gene encoding the M and L red cell antigens. These antigens, and antibodies to them, appear to regulate the activities of both the Na+/K+ pump and the KCC, but the mechanism remains unsolved—despite the pivotal role of these animals in establishment of the seminal pump–leak hypothesis. KCC and other cation‐chloride cotransporters (CCCs) are controlled by protein phosphorylation and O2 tension is a particularly important regulatory modality—see text for details
